Pathway figure: The workflow of PAIRS
Paper: PAIRS: Prediction of Activation/Inhibition Regulation Signaling Pathway. Tengjiao Wang, et al. Comput Intell Neurosci. 2017;2017:7024516. PMC5392402, F1
Text mining of the figure suggests these Homo sapiens genes: INA, PTEN, SET
